Relations of Homo sapiens SNORD74 in Comparative Toxicogenomics Database, through Pathway Commons

SNORD74 is affected by (-)-epigallocatechin 3-gallate [PMID 22079256]; nickel atom [PMID 23195993]; paracetamol [PMID 22230336]; potassium chromate [PMID 22079256]; sodium arsenite [PMID 25266719]; versicolorin A [PMID 32106047].